A lipid-related gene of Homo sapiens (LIPID MAPS Proteome Database).

EC Number: 1.14.14.1
Summary: This gene encodes a member of the cytochrome P450 superfamily of enzymes. The cytochrome P450 proteins are monooxygenases which catalyze many reactions involved in drug metabolism and synthesis of cholesterol, steroids and other lipids. The encoded protein has a low level of testosterone hydroxylase activity, and may play a role in aging mechanisms and cancer progression. This gene is part of a cluster of cytochrome P450 genes on chromosome 7q21.1. Alternate splicing results in multiple transcript variants encoding different isoforms. [provided by RefSeq, Jul 2013]
Catalytic Activity: RH + reduced flavoprotein + O(2) = ROH + oxidized flavoprotein + H(2)O.
Cofactor: Name=heme; Xref=ChEBI
Function: Exhibits low testosterone 6-beta-hydroxylase activity.
Induction: By rifampicin.
Similarity: Belongs to the cytochrome P450 family.
Subcellular Location: Endoplasmic reticulum membrane; Peripheral membrane protein. Microsome membrane; Peripheral membrane protein.
Tissue Specificity: Highest expression level in prostate. Also expressed in liver, kidney, pancreas, fetal liver and fetal skeletal muscle. {ECO
KEGG pathways: Chemical carcinogenesis
Reactome pathways: Miscellaneous substrates
GO function: aromatase activity (IEA); heme binding (IEA); iron ion binding (IEA); monooxygenase activity (ISS)
GO process: small molecule metabolic process (TAS); xenobiotic metabolic process (TAS)
GO component: endoplasmic reticulum membrane (TAS)
Domains: Cytochrome P450; Cytochrome P450, E-class, CYP3A; Cytochrome P450, E-class, group I; Cytochrome P450, E-class, group II; Cytochrome P450, conserved site

This is CYP3A43, cytochrome P450, family 3, subfamily A, polypeptide 43 (Homo sapiens).